Primaquine
Cavia porcellus, Comparative Toxicogenomics Database, MeSH D011319

Interactions in context:
- Primaquine inhibits the reaction [Tetrachlorodibenzodioxin binds to AHR protein] (PMID 17431010)
